Organism: Bacillus cereus ATCC 14579
Source: RegPrecise 3
Regulator type: Transcription factor
Regulation mode: activator
Size: 4 genes in 2 operons
Method: comparative genomics reconstruction; positions are relative to the first gene's start codon

Regulated operons:
Operon gltT-ansB1
  Site: TTTTGT-(4)-TTTTGT at -92 (score 8.5)
  gltT (BC1739): Glutamate-aspartate carrier protein
  ansB1 (BC1740): Aspartate ammonia-lyase (EC 4.3.1.1)
Operon glnT-glsA1
  Site: TTTCGT-(4)-TTCTGT at -478 (score 6.6)
  glnT (BC3116): Sodium/glutamine symporter glnT
  glsA1 (BC3115): Glutaminase (EC 3.5.1.2)

Regulon: GlnL regulon
Biological process: Aspartate utilization; Glutamine utilization
Effector: GlnK, sensor histidine kinase (glutamine)
Regulator family: GlnL
Regulator locus tag: BC1743, BC3113
Regulog: GlnL - Bacillales
